phosphatidylcholine biosynthesis III

Organisms with evidence: Daucus carota, Glycine max
Source: MetaCyc

Identifier: PWY4FS-3
Pathway class: Phosphatidylcholine Biosynthesis
Part of: superpathway of phospholipid biosynthesis II (plants); superpathway of phosphatidylcholine biosynthesis
Expected taxonomic range: Viridiplantae
References: PMID 16666464, 16666397, 438165, 10858449, 7998981

Summary:
Phosphatidylcholine is one of the major constituents of membrane phospholipids (see superpathway of phospholipid biosynthesis II (plants)). The phosphatidylcholine biosynthetic pathways vary among different organisms.

There are at least four alternative routes have been reported in plants. Two additional routes were reported in animals [PMID 438165] and bacteria [PMID 10858449] (see pathways phosphatidylcholine biosynthesis V and phosphatidylcholine biosynthesis VI).

1) The Kennedy pathway (phosphatidylcholine biosynthesis I) depends on choline kinase and on the availability of choline.

2) The second pathway (phosphatidylcholine biosynthesis II) depends on three consecutive N-methylation steps that are carried out on phospho-bases, phosphoethanolamine, phospho-N-methylethanolamine, and phospho-N-dimethylethanolamine.

3) The third pathway (depicted here) depends on an initial N-methylation with phospho-base phosphoethanolamine, and followed by two downstream N-methylations on phosphatidyl-bases, phosphatidyl-N-methylethanolamine and phosphatidyl-N-dimethylethanolamine. In plants, phosphatidyl-N-methylethanolamine is believed to be derived from CDP-methylethanolamine, whereas in animals, it is a direct methylation product from phosphatidylethanolamine [PMID 438165].

4) The fourth pathway (phosphatidylcholine biosynthesis IV) depends on two N-methylations with phospho-base phosphoethanolamine and phospho-N-methylethanolamine, followed by a downstream N-methylation on phosphatidyl-base phosphatidyl-N-dimethylethanolamine.

Radio tracer experiments with crude cell extracts suggested such a pathway in soybean and carrot [PMID 16666464].

Reaction steps:
1. S-adenosyl-L-methionine + O-phosphoethanolamine => H+ + S-adenosyl-L-homocysteine + N-methylethanolamine phosphate (EC 2.1.1.103; 2.1.1.103-RXN)
   enzyme: phosphoethanolamine N-methyltransferase, gene not recorded
   enzyme: S-adenosyl-L-methionine:ethanolamine-phosphate N-methyltransferase, gene not recorded (protein phosphoethanolamine N-methyltransferase)
   enzyme: phosphoethanolamine N-methyltransferase [Spinacia oleracea], encoded by PEAMT
   enzyme: phosphoethanolamine N-methyltransferase [Arabidopsis thaliana], encoded by NMT 1
2. H+ + N-methylethanolamine phosphate + CTP => CDP-N-methylethanolamine + diphosphate (EC 2.7.7.57; 2.7.7.57-RXN)
   enzyme: N-methylphosphoethanolamine cytidylyltransferase, gene not recorded
3. CDP-N-methylethanolamine + a 1,2-diacyl-sn-glycerol => a phosphatidyl-N-methylethanolamine + CMP + H+ (EC 2.7.8.-; RXN4FS-1)
   no enzyme is linked to this step in the database
4. S-adenosyl-L-methionine + a phosphatidyl-N-methylethanolamine => a phosphatidyl-N-dimethylethanolamine + H+ + S-adenosyl-L-homocysteine (EC 2.1.1.71; 2.1.1.71-RXN)
   enzyme: phosphatidyl-N-methylethanolamine N-methyltransferase, gene not recorded
   enzyme: phosphatidyl-N-methylethanolamine N-methyltransferase [Bradyrhizobium japonicum], encoded by pmtX1 (Q89ES8)
   enzyme: phosphatidyl-N-methylethanolamine N-methyltransferase [Rattus norvegicus], encoded by Pemt (Q08388); inhibited by S-adenosyl-L-homocysteine; located in endoplasmic reticulum membrane
   enzyme: phosphatidyl-N-methylethanolamine N-methyltransferase [Saccharomyces cerevisiae], encoded by OPI3 (YJR073C); cofactors: Ca2+, Mg2+; inhibited by Hg2+, Triton X-100, S-adenosyl-L-homocysteine, octyl β-D-glucopyranoside, p-chloromercuriphenylsulfonate, cholate
5. S-adenosyl-L-methionine + a phosphatidyl-N-dimethylethanolamine => a phosphatidylcholine + S-adenosyl-L-homocysteine + H+ (EC 2.1.1.71; RXN4FS-2)
   enzyme: phosphatidyl-N-dimethylethanolamine N-methyltransferase [Rattus norvegicus], encoded by Pemt (Q08388); inhibited by S-adenosyl-L-homocysteine; located in endoplasmic reticulum membrane
   enzyme: phosphatidyl-N-dimethylethanolamine N-methyltransferase [Saccharomyces cerevisiae], encoded by OPI3 (YJR073C)
   enzyme: phosphatidyl-N-dimethylethanolamine N-methyltransferase, gene not recorded
   enzyme: phosphatidyl-N-dimethylethanolamine N-methyltransferase [Bradyrhizobium japonicum], encoded by pmtX1 (Q89ES8)

Genes (5): PEAMT, NMT 1, pmtX1, Pemt, OPI3
